Signaling by ALK fusions and activated point mutants (part 1 of 3)

Organism: Homo sapiens
Source: Reactome R-HSA-9725370

ALK is activated in a range of cancers as a result of amplification or overexpression, fusion event or activating point mutations, resulting, in general, in constitutive activation of intracellular signaling. The major pathways initiated downstream of activated ALK are STAT3 and, to a lesser extent, STAT5 signaling and signaling through the MAP kinase, PI3K/AKT and PLC gamma cascades (reviewed in Della Corte et al, 2018; Hallberg and Palmer, 2013; Hallberg and Palmer, 2016; Chiarle et al, 2008).
PMID: 29455642, 24060861, 18097461, 27573755

Part of: Signaling by ALK in cancer
Sub-pathways:
- Nuclear events stimulated by ALK signaling in cancer

Steps, following the curated links (steps without a link are placed after those that make their inputs), 31 in all:

(1) Ligand-independent dimerization of ALK fusions
2 ALK fusion proteins -> ALK fusion protein dimers
Location: cytosol
The ALK locus is subject to chromosomal translocations and inversions that give rise to oncogenic fusion proteins in a number of different cancers. To date, ALK has been identified as a fusion partner with more than 25 proteins in cancers ranging from anaplastic large cell lymphoma (ALCL), non-small cell lung cancer (NSCLC), diffuse B-cell lymphoma, neuroblastoma, rhabdomyosarcoma and inflammatory myofibroblastic tumors, among others (reviewed in Roskoski, 2013; Della Corte et al, 2018). These fusion proteins form constitutive, ligand-independent dimers by virtue of an N-terminal dimerization domain contributed by the fusion partner, and retain the intracellular region of the ALK receptor tyrosine kinase. Expression (and often overexpression) of the fusion proteins is regulated by the promoter of the fusion partner. Signaling downstream of the fusion proteins occurs through numerous pathways including the MAP kinase, PI3K and STAT cascades, among others, but the extent to which each pathway is activated downstream of the different fusions varies (Armstrong et al, 2004; reviewed in Hallberg and Palmer, 2013; Hallberg and Palmer, 2016; Della Corte et al, 2018, Roskoski, 2013).
The best characterized ALK fusion protein is NPM-ALK, which occurs in 75-80% of ALCLs, and fuses the intracellular portion of ALK with the N-terminal region of nucleophosmin, a protein involved in DNA repair, transcription and genome stability. NPM-ALK constitutively dimerizes based on the N-terminal NPM region. Deletion of the N-terminal domain abrogates oligomerization and abolishes the transformation activity of the protein (Morris et al, 1995; Fujimoto et al, 1996).
In addition to NPM, fusions with ALK have also been identified with EML4 (Soda et al, 2007; Choi et al, 2008; Takezawa et al, 2011), CLTC (De Paepe et al, 2003; Cherchetti et al, 2011; Chiakatsu et al, 2003), TPM3 (Lamant et al, 1999; Lawrence et al, 2000), TPM4 (Lawrence et al, 2000), RANBP2 (Marino-Enriquez et al, 2011a; Lee et al, 2017; Chen et al, 2008), STRN (Majewska et al, 2013; Perot et al, 2014; Kelly et al, 2014), ATIC (Colleoni et al, 2000; Trinei et al, 2000; Ma et al, 2000), KIF5B (Wong et al, 2011), TFG (Hernandez et al, 1999; Hernandez et al, 2002), HIP1 (Ou et al, 2014; Hong et al, 2014; Fang et al, 2014), CARS1 (Cools et al, 2002; Debelenko et al, 2003), PPF1BP1 (Takeuchi et al, 2011; Yoshida et al, 2013), MSN (Tort et al, 2001), VCL (Marino-Enriquez et al, 2011b; Debelenko et al, 2011), KLC1 (Togayashi et al, 2012), SEC31A (Panagopoulos et al, 2006), SQSTM1 (Iyevleva et al, 2015; Takeuchi et al, 2011), TPR (Choi et al, 2014), WDCP (Lipson et al, 2012), RRBP1 (Lee et al, 2017), DCTN1 (Subbiah et al, 2015; Lee et al, 2017; Iyevleva et al, 2015; Wang et al, 2012; Wiesner et al, 2014), EEF1A (van der Krogt et al, 2017), BIRC6 (Shan et al, 2015), EIF2AK3 (Ali et al, 2016), PPM1B (Ali et al, 2016), PRKAR1A (Ali et al, 2016), GCC2 (Noh et al, 2017), BCL11A (Tian et al, 2007) and LMO7 (Noh et al, 2017).
Where:
  ALK fusion proteins = any of ATIC(1-230)-ALK(1059-1620) fusion, CLTC(2-1634)insV-ALK(1059-1620) fusion, DCTN1(1-1065)-ALK(1058-1620) fusion, EML4(1-223)-ALK(1059-1620) fusion, EML4(1-223)insKMSTREKNSQV-ALK(1059-1620) fusion, EML4(1-569)-ALK(1078-1620) fusion, EML4(1-496)-ALK(1058-1620) fusion, EML4(1-780)-ALK(1058-1620) fusion, FN1(32-1201)-ALK(1022-1620) fusion, KIF5B(2-575)-ALK(1063-1620) fusion, MSN(2-448)-ALK(1064-1620) fusion, NPM1(1-117)-ALK(1058-1620) fusion, STRN(1-137)-ALK(1058-1620) fusion, TFG(1-138)-ALK(1058-1620) fusion, TFG(1-193)-ALK(1058-1620) fusion, TFG(1-240)-ALK(1058-1620) fusion, TPM3(2-258)insV-ALK(1059-1620) fusion, TPM4(2-222)insV-ALK(1059-1620) fusion, WDCP(1-680)-ALK(1061-1620) fusion, CLTC(2-1634)insDGVSSVTQAGVQWRDLGSLQPSRARLPGHVAADHPPA-ALK(1058-1620) fusion, ATIC(1-229)-ALK(1058-1620) fusion, EEF1G(1-343)-ALK(1106-1620) fusion, KLC1(1-420)-ALK(1058-1620) fusion, HIP1(1-1019)-ALK(1058-1620), HIP1(1-719)insL-ALK(1059-1620) fusion, HIP1(1-963)-ALK(1058-1620) fusion, TPR(2-629)-ALK(1058-1620) fusion, DCTN1(1-1177)-ALK(1058-1620) fusion, DCTN1(1-599)-ALK(1058-1620) fusion, SQSTM1(2-251)-ALK(1058-1620) fusion, PPFIBP1(1-232)-ALK(1058-1620) fusion, PPFIBP1(1-349)insK-ALK(1058-1620) fusion, CARS1(2-606)-ALK(1058-1620) fusion, SEC31A(1-989)-ALK(1058-1620) fusion, VCL(1-811)-ALK(1058-1620) fusion, BIRC6(1-958)-ALK(1058-1620) fusion, EIF2AK3(30-144)-ALK(1058-1620) fusion, PPM1B(2-282)-ALK(1058-1620) fusion, PRKAR1A(1-183)-ALK(1058-1620) fusion, GCC2(1-1204)-ALK(1059-1620) fusion, LMO7(1-1073)-ALK(1058-1620) fusion, RANBP2(1-867)-ALK(1058-1620) fusion, RRBP1(1-1253)insTPERALSSGLH-ALK(1106-1620) fusion, BCL11A(1-219)insDHPPA-ALK(1058-1620) fusion, NPM1(1-117)-ALK(1068-1620) fusion
  ATIC(1-230)-ALK(1059-1620) fusion: with Insertion of residues 1059 to 1620 at 231 from UniProt:Q9UM73 ALK
  CLTC(2-1634)insV-ALK(1059-1620) fusion: with Insertion of residues 1059 to 1620 at 1635 from UniProt:Q9UM73 ALK, Replacement of residues 1634 to 1634 by YV
  DCTN1(1-1065)-ALK(1058-1620) fusion: with Insertion of residues 1058 to 1620 at 1066 from UniProt:Q9UM73 ALK
  EML4(1-223)-ALK(1059-1620) fusion: with Insertion of residues 1059 to 1620 at 224 from UniProt:Q9UM73 ALK
  EML4(1-223)insKMSTREKNSQV-ALK(1059-1620) fusion: with Insertion of residues 1059 to 1620 at 224 from UniProt:Q9UM73 ALK, Replacement of residues 223 to 223 by EKMSTREKNSQV
  EML4(1-569)-ALK(1078-1620) fusion: with Insertion of residues 1078 to 1620 at 570 from UniProt:Q9UM73 ALK
  EML4(1-496)-ALK(1058-1620) fusion: with Insertion of residues 1058 to 1620 at 497 from UniProt:Q9UM73 ALK
  EML4(1-780)-ALK(1058-1620) fusion: with Insertion of residues 1058 to 1620 at 781 from UniProt:Q9UM73 ALK
  FN1(32-1201)-ALK(1022-1620) fusion: with Insertion of residues 1022 to 1620 at 1202 from UniProt:Q9UM73 ALK
  KIF5B(2-575)-ALK(1063-1620) fusion: with Insertion of residues 1063 to 1620 at 576 from UniProt:Q9UM73 ALK
  MSN(2-448)-ALK(1064-1620) fusion: with Insertion of residues 1064 to 1620 at 449 from UniProt:Q9UM73 ALK
  NPM1(1-117)-ALK(1058-1620) fusion: with Insertion of residues 1058 to 1620 at 118 from UniProt:Q9UM73 ALK
  STRN(1-137)-ALK(1058-1620) fusion: with Insertion of residues 1058 to 1620 at 138 from UniProt:Q9UM73 ALK
  TFG(1-138)-ALK(1058-1620) fusion: with Insertion of residues 1058 to 1620 at 139 from UniProt:Q9UM73 ALK
  TFG(1-193)-ALK(1058-1620) fusion: with Insertion of residues 1058 to 1620 at 194 from UniProt:Q9UM73 ALK
  TFG(1-240)-ALK(1058-1620) fusion: with Insertion of residues 1058 to 1620 at 241 from UniProt:Q9UM73 ALK
  TPM3(2-258)insV-ALK(1059-1620) fusion: with Insertion of residues 1059 to 1620 at 259 from UniProt:Q9UM73 ALK, Replacement of residues 258 to 258 by EV
  TPM4(2-222)insV-ALK(1059-1620) fusion: with Insertion of residues 1059 to 1620 at 223 from UniProt:Q9UM73 ALK, Replacement of residues 222 to 222 by EV
  WDCP(1-680)-ALK(1061-1620) fusion: with Insertion of residues 1061 to 1620 at 681 from UniProt:Q9UM73 ALK
  CLTC(2-1634)insDGVSSVTQAGVQWRDLGSLQPSRARLPGHVAADHPPA-ALK(1058-1620) fusion: with Insertion of residues 1058 to 1620 at 1635 from UniProt:Q9UM73 ALK, Replacement of residues 1634 to 1634 by YDGVSSVTQAGVQWRDLGSLQPSRARLPGHVAADHPPA
  ATIC(1-229)-ALK(1058-1620) fusion: with Insertion of residues 1058 to 1620 at 230 from UniProt:Q9UM73 ALK
  EEF1G(1-343)-ALK(1106-1620) fusion: with Insertion of residues 1106 to 1620 at 344 from UniProt:Q9UM73 ALK
  KLC1(1-420)-ALK(1058-1620) fusion: with Insertion of residues 1058 to 1620 at 421 from UniProt:Q9UM73 ALK
  HIP1(1-1019)-ALK(1058-1620): with Insertion of residues 1058 to 1620 at 1020 from UniProt:Q9UM73 ALK
  HIP1(1-719)insL-ALK(1059-1620) fusion: with Insertion of residues 1059 to 1620 at 720 from UniProt:Q9UM73 ALK, Replacement of residues 719 to 719 by DL
  HIP1(1-963)-ALK(1058-1620) fusion: with Insertion of residues 1058 to 1620 at 964 from UniProt:Q9UM73 ALK
  TPR(2-629)-ALK(1058-1620) fusion: with Insertion of residues 1058 to 1620 at 630 from UniProt:Q9UM73 ALK
  DCTN1(1-1177)-ALK(1058-1620) fusion: with Insertion of residues 1058 to 1620 at 1178 from UniProt:Q9UM73 ALK
  DCTN1(1-599)-ALK(1058-1620) fusion: with Insertion of residues 1058 to 1620 at 600 from UniProt:Q9UM73 ALK
  SQSTM1(2-251)-ALK(1058-1620) fusion: with Insertion of residues 1058 to 1620 at 252 from UniProt:Q9UM73 ALK
  PPFIBP1(1-232)-ALK(1058-1620) fusion: with Insertion of residues 1058 to 1620 at 233 from UniProt:Q9UM73 ALK
  PPFIBP1(1-349)insK-ALK(1058-1620) fusion: with Insertion of residues 1058 to 1620 at 350 from UniProt:Q9UM73 ALK, Replacement of residues 349 to 349 by KK
  CARS1(2-606)-ALK(1058-1620) fusion: with Insertion of residues 1058 to 1620 at 607 from UniProt:Q9UM73 ALK
  SEC31A(1-989)-ALK(1058-1620) fusion: with Insertion of residues 1058 to 1620 at 990 from UniProt:Q9UM73 ALK
  VCL(1-811)-ALK(1058-1620) fusion: with Insertion of residues 1058 to 1620 at 812 from UniProt:Q9UM73 ALK
  BIRC6(1-958)-ALK(1058-1620) fusion: with Insertion of residues 1058 to 1620 at 959 from UniProt:Q9UM73 ALK
  EIF2AK3(30-144)-ALK(1058-1620) fusion: with Insertion of residues 1058 to 1620 at 145 from UniProt:Q9UM73 ALK
  PPM1B(2-282)-ALK(1058-1620) fusion: with Insertion of residues 1058 to 1620 at 283 from UniProt:Q9UM73 ALK
  PRKAR1A(1-183)-ALK(1058-1620) fusion: with Insertion of residues 1058 to 1620 at 184 from UniProt:Q9UM73 ALK
  GCC2(1-1204)-ALK(1059-1620) fusion: with Insertion of residues 1059 to 1620 at 1205 from UniProt:Q9UM73 ALK
  LMO7(1-1073)-ALK(1058-1620) fusion: with Insertion of residues 1058 to 1620 at 1074 from UniProt:Q9UM73 ALK
  RANBP2(1-867)-ALK(1058-1620) fusion: with Insertion of residues 1058 to 1620 at 868 from UniProt:Q9UM73 ALK
  RRBP1(1-1253)insTPERALSSGLH-ALK(1106-1620) fusion: with Insertion of residues 1106 to 1620 at 1254 from UniProt:Q9UM73 ALK, Replacement of residues 1253 to 1253 by LTPERALSSGLH
  BCL11A(1-219)insDHPPA-ALK(1058-1620) fusion: with Insertion of residues 1058 to 1620 at 220 from UniProt:Q9UM73 ALK, Replacement of residues 219 to 219 by ADHPPA
  NPM1(1-117)-ALK(1068-1620) fusion: with Insertion of residues 1068 to 1620 at 118 from UniProt:Q9UM73 ALK
  ALK fusion protein dimers = any of EML4(1-486)-ALK(1058-1620) fusion dimer, EML4(1-223)-ALK(1059-1620) fusion dimer, EML4(1-223)insKMSTREKNSQV -ALK(1059-1620) fusion dimer, NPM1(1-117)-ALK(1058-1620) fusion dimer, TFG(1-138)-ALK(1058-1620) fusion dimer, TFG(1-193)-ALK(1058-1620) dimer, TFG(1-240)-ALK(1058-1620) fusion dimer, TPM3(2-258)-ALK(1059-1620) fusion dimer, TPM4(2-221)-ALK(1059-1620) fusion dimer, CLTC(2-1634)-ALK(1059-1620) fusion dimer, ATIC(1-230)-ALK(1059-1620) fusion dimer, KIF5B(2-575)-ALK(1063-1620) fusion dimer, STRN(1-137)-ALK(1058-1620) fusion dimer, DCTN1(1-1065)-ALK(1058-1620) fusion dimer, MSN(2-448)-ALK(1064-1620) fusion dimer, FN1(32-1201)-ALK(1022-1620) fusion dimer, EML4(1-569)-ALK(1078-1620) fusion dimer, EML4(1-780)-ALK(1058-1620) fusion dimer, WDCP(1-680)-ALK(1061-1620) fusion dimer, CLTC(2-1634)-ALK(1058-1620) fusion dimer, ATIC(1-229)-ALK(1058-1620) fusion dimer, EEF1G(1-343)-ALK(1106-1620) fusion dimer, KLC1(1-420)-ALK(1058-1620) fusion dimer, HIP1(1-1019)-ALK(1058-1620) dimer, HIP1(1-719)InsL-ALK(1059-1620) fusion dimer, HIP1(1-963)-ALK(1058-1620) fusion dimer, TPR(2-629)-ALK(1058-1620) fusion dimer, DCTN1(1-1177)-ALK(1058-1620) fusion dimer, DCTN1(1-599)-ALK(1058-1620) fusion dimer, SQSTM1(2-251)-ALK(1058-1620) fusion dimer, PPFIBP1(1-232)-ALK(1058-1620) fusion dimer, PPFIBP1(1-349)InsK-ALK(1058-1620) fusion dimer, CARS1(2-606)-ALK(1058-1620) fusion dimer, SEC31A(1-989)-ALK(1058-1620) fusion dimer, VCL(1-811)-ALK(1058-1620) fusion dimer, BIRC6(1-958)-ALK(1058-1620) fusion dimer, EIF2AK3(30-144)-ALK(1058-1620) fusion dimer, PPM1B(2-282)-ALK(1058-1620) fusion dimer, PRKAR1A(1-183)-ALK(1058-1620) fusion dimer, GCC2(1-1204)-ALK(1059-1620) fusion dimer, LMO7(1-1073)-ALK(1058-1620) fusion dimer, RRBP1(1-1264)-ALK(1106-1620) fusion dimer, RANBP2(1-867)-ALK(1058-1620) fusion dimer, BCL11A(1-219)InsDHPPA-ALK(1058-1620) fusion dimer, NPM1(1-117)-ALK(1068-1620) fusion dimer
  EML4(1-486)-ALK(1058-1620) fusion dimer = complex of 2 EML4(1-496)-ALK(1058-1620) fusion
  EML4(1-223)-ALK(1059-1620) fusion dimer = complex of 2 EML4(1-223)-ALK(1059-1620) fusion
  EML4(1-223)insKMSTREKNSQV -ALK(1059-1620) fusion dimer = complex of 2 EML4(1-223)insKMSTREKNSQV-ALK(1059-1620) fusion
  NPM1(1-117)-ALK(1058-1620) fusion dimer = complex of 2 NPM1(1-117)-ALK(1058-1620) fusion
  TFG(1-138)-ALK(1058-1620) fusion dimer = complex of 2 TFG(1-138)-ALK(1058-1620) fusion
  TFG(1-193)-ALK(1058-1620) dimer = complex of 2 TFG(1-193)-ALK(1058-1620) fusion
  TFG(1-240)-ALK(1058-1620) fusion dimer = complex of 2 TFG(1-240)-ALK(1058-1620) fusion
  TPM3(2-258)-ALK(1059-1620) fusion dimer = complex of 2 TPM3(2-258)insV-ALK(1059-1620) fusion
  TPM4(2-221)-ALK(1059-1620) fusion dimer = complex of 2 TPM4(2-222)insV-ALK(1059-1620) fusion
  CLTC(2-1634)-ALK(1059-1620) fusion dimer = complex of 2 CLTC(2-1634)insV-ALK(1059-1620) fusion
  ATIC(1-230)-ALK(1059-1620) fusion dimer = complex of 2 ATIC(1-230)-ALK(1059-1620) fusion
  KIF5B(2-575)-ALK(1063-1620) fusion dimer = complex of 2 KIF5B(2-575)-ALK(1063-1620) fusion
  STRN(1-137)-ALK(1058-1620) fusion dimer = complex of 2 STRN(1-137)-ALK(1058-1620) fusion
  DCTN1(1-1065)-ALK(1058-1620) fusion dimer = complex of 2 DCTN1(1-1065)-ALK(1058-1620) fusion
  MSN(2-448)-ALK(1064-1620) fusion dimer = complex of 2 MSN(2-448)-ALK(1064-1620) fusion
  FN1(32-1201)-ALK(1022-1620) fusion dimer = complex of 2 FN1(32-1201)-ALK(1022-1620) fusion
  EML4(1-569)-ALK(1078-1620) fusion dimer = complex of 2 EML4(1-569)-ALK(1078-1620) fusion
  EML4(1-780)-ALK(1058-1620) fusion dimer = complex of 2 EML4(1-780)-ALK(1058-1620) fusion
  WDCP(1-680)-ALK(1061-1620) fusion dimer = complex of 2 WDCP(1-680)-ALK(1061-1620) fusion
  CLTC(2-1634)-ALK(1058-1620) fusion dimer = complex of 2 CLTC(2-1634)insDGVSSVTQAGVQWRDLGSLQPSRARLPGHVAADHPPA-ALK(1058-1620) fusion
  ATIC(1-229)-ALK(1058-1620) fusion dimer = complex of 2 ATIC(1-229)-ALK(1058-1620) fusion
  EEF1G(1-343)-ALK(1106-1620) fusion dimer = complex of 2 EEF1G(1-343)-ALK(1106-1620) fusion
  KLC1(1-420)-ALK(1058-1620) fusion dimer = complex of 2 KLC1(1-420)-ALK(1058-1620) fusion
  HIP1(1-1019)-ALK(1058-1620) dimer = complex of 2 HIP1(1-1019)-ALK(1058-1620)
  HIP1(1-719)InsL-ALK(1059-1620) fusion dimer = complex of 2 HIP1(1-719)insL-ALK(1059-1620) fusion
  HIP1(1-963)-ALK(1058-1620) fusion dimer = complex of 2 HIP1(1-963)-ALK(1058-1620) fusion
  TPR(2-629)-ALK(1058-1620) fusion dimer = complex of 2 TPR(2-629)-ALK(1058-1620) fusion
  DCTN1(1-1177)-ALK(1058-1620) fusion dimer = complex of 2 DCTN1(1-1177)-ALK(1058-1620) fusion
  DCTN1(1-599)-ALK(1058-1620) fusion dimer = complex of 2 DCTN1(1-599)-ALK(1058-1620) fusion
  SQSTM1(2-251)-ALK(1058-1620) fusion dimer = complex of 2 SQSTM1(2-251)-ALK(1058-1620) fusion
  PPFIBP1(1-232)-ALK(1058-1620) fusion dimer = complex of 2 PPFIBP1(1-232)-ALK(1058-1620) fusion
  PPFIBP1(1-349)InsK-ALK(1058-1620) fusion dimer = complex of 2 PPFIBP1(1-349)insK-ALK(1058-1620) fusion
  CARS1(2-606)-ALK(1058-1620) fusion dimer = complex of 2 CARS1(2-606)-ALK(1058-1620) fusion
  SEC31A(1-989)-ALK(1058-1620) fusion dimer = complex of 2 SEC31A(1-989)-ALK(1058-1620) fusion
  VCL(1-811)-ALK(1058-1620) fusion dimer = complex of 2 VCL(1-811)-ALK(1058-1620) fusion
  BIRC6(1-958)-ALK(1058-1620) fusion dimer = complex of 2 BIRC6(1-958)-ALK(1058-1620) fusion
  EIF2AK3(30-144)-ALK(1058-1620) fusion dimer = complex of 2 EIF2AK3(30-144)-ALK(1058-1620) fusion
  PPM1B(2-282)-ALK(1058-1620) fusion dimer = complex of 2 PPM1B(2-282)-ALK(1058-1620) fusion
  PRKAR1A(1-183)-ALK(1058-1620) fusion dimer = complex of 2 PRKAR1A(1-183)-ALK(1058-1620) fusion
  GCC2(1-1204)-ALK(1059-1620) fusion dimer = complex of 2 GCC2(1-1204)-ALK(1059-1620) fusion
  LMO7(1-1073)-ALK(1058-1620) fusion dimer = complex of 2 LMO7(1-1073)-ALK(1058-1620) fusion
  RRBP1(1-1264)-ALK(1106-1620) fusion dimer = complex of 2 RRBP1(1-1253)insTPERALSSGLH-ALK(1106-1620) fusion
  RANBP2(1-867)-ALK(1058-1620) fusion dimer = complex of 2 RANBP2(1-867)-ALK(1058-1620) fusion
  BCL11A(1-219)InsDHPPA-ALK(1058-1620) fusion dimer = complex of 2 BCL11A(1-219)insDHPPA-ALK(1058-1620) fusion
  NPM1(1-117)-ALK(1068-1620) fusion dimer = complex of 2 NPM1(1-117)-ALK(1068-1620) fusion
PMID: 23661334, 29455642, 10706887, 22347464, 24613930, 24445538, 22327622, 21134980, 28741662, 21164297, 10706082, 26062823, 15208656, 17625570, 16161041, 10934142, 22658521, 11943732, 12920229, 23201355, 10216106, 21494621, 28404650, 24518094, 10702393, 12112524, 24736082, 21656749, 18593892, 10556217, 26001147, 18701132, 24496003, 23957430, 28659337, 21213368, 25813404, 27245569, 8633037, 24475247, 7824924, 21415216, 12750159, 11310834, 25393796, 24060861, 27874193, 27573755
Leads to: step 2

(2) Autophosphorylation of ALK fusions
ALK fusion protein dimers + 3 ATP -> 3 ADP + p-7Y ALK fusion protein dimers
Location: cytosol
Enzyme or catalyst: ALK fusion protein dimers, protein tyrosine kinase activity (EC 2.7.10.2)
After partner protein-mediated dimerization, ALK fusions are trans-autophosphorylated by the ALK kinase domain, leading to constitutive activation and downstream signaling (reviewed in Roskoski, 2013; Hallberg and Palmer, 2016; Della Corte et al, 2018).
Where:
  p-7Y ALK fusion protein dimers = any of EML4(1-486)-p-7Y ALK(1058-1620) fusion dimer, EML4(1-223)-p-7Y ALK(1059-1620) fusion dimer, EML4(1-223)insKMSTREKNSQV -p-7Y ALK(1059-1620) fusion dimer, NPM1(1-117)-p-7Y ALK(1058-1620) fusion dimer, TFG(1-138)-p-7Y ALK(1058-1620) fusion dimer, TFG(1-193)-p-7Y ALK(1058-1620) dimer, TFG(1-240)-p-7Y ALK(1058-1620) fusion dimer, TPM3(2-258)-p-7Y ALK(1059-1620) fusion dimer, TPM4(2-221)-p-7Y ALK(1059-1620) fusion dimer, CLTC(2-1634)-p-7Y ALK(1059-1620) fusion dimer, ATIC(1-230)-p-7Y ALK(1059-1620) fusion dimer, KIF5B(2-575)-p-7Y ALK(1063-1620) fusion dimer, STRN(1-137)-p-7Y ALK(1058-1620) fusion dimer, DCTN1(1-1065)-p-7Y ALK(1058-1620) fusion dimer, MSN(2-448)-p-7Y ALK(1064-1620) fusion dimer, FN1(32-1201)-p-7Y ALK(1022-1620) fusion dimer, EML4(1-569)-p-7Y ALK(1078-1620) fusion dimer, EML4(1-780)-p-7Y ALK(1058-1620) fusion dimer, WDCP(1-680)-p-7Y ALK(1061-1620) fusion dimer, CLTC(2-1634)-p-7Y ALK(1058-1620) fusion dimer, ATIC(1-229)-p-7Y ALK(1058-1620) fusion dimer, EEF1G(1-343)-6Y ALK(1106-1620) fusion dimer, KLC1(1-420)-p-7Y ALK(1058-1620) fusion dimer, HIP1(1-1019)-p-7Y ALK(1058-1620) dimer, HIP1(1-719)InsL-p-7Y ALK(1059-1620) fusion dimer, HIP1(1-963)-p-7Y ALK(1058-1620) fusion dimer, TPR(2-629)-p-7Y ALK(1058-1620) fusion dimer, DCTN1(1-1177)-p-7Y ALK(1058-1620) fusion dimer, DCTN1(1-599)-p-7Y ALK(1058-1620) fusion dimer, SQSTM1(2-251)-p-7Y ALK(1058-1620) fusion dimer, PPFIBP1(1-232)-p-7Y ALK(1058-1620) fusion dimer, PPFIBP1(1-349)InsK-p-7Y ALK(1058-1620) fusion dimer, CARS1(2-606)-p-7Y ALK(1058-1620) fusion dimer, SEC31A(1-989)-p-7Y ALK(1058-1620) fusion dimer, VCL(1-811)-p-7Y ALK(1058-1620) fusion dimer, BIRC6(1-958)-p-7Y ALK(1058-1620) fusion dimer, EIF2AK3(30-144)-p-7Y ALK(1058-1620) fusion dimer, PPM1B(2-282)-p-7Y ALK(1058-1620) fusion dimer, PRKAR1A(1-183)-p-7Y ALK(1058-1620) fusion dimer, GCC2(1-1204)-p-7Y ALK(1059-1620) fusion dimer, LMO7(1-1073)-p-7Y ALK(1058-1620) fusion dimer, RANBP2(1-867)-p-7Y ALK(1058-1620) fusion dimer, RRBP1(1-1264)-p-6Y ALK(1106-1620) fusion dimer, BCL11A(1-219)InsDHPPA-p-7Y ALK(1058-1620) fusion dimer, NPM1(1-117)-p-7Y ALK(1068-1620) fusion dimer
  EML4(1-486)-p-7Y ALK(1058-1620) fusion dimer = complex of 2 EML4(1-486)-p-7Y-ALK(1058-1620) fusion
  EML4(1-486)-p-7Y-ALK(1058-1620) fusion: with Insertion of residues 1058 to 1620 at 487 from UniProt:Q9UM73 ALK, O4'-phospho-L-tyrosine at 1278, O4'-phospho-L-tyrosine at 1282, O4'-phospho-L-tyrosine at 1283, O4'-phospho-L-tyrosine at 1096, O4'-phospho-L-tyrosine at 1359, O4'-phospho-L-tyrosine at 1507, O4'-phospho-L-tyrosine at 1604
  EML4(1-223)-p-7Y ALK(1059-1620) fusion dimer = complex of 2 EML4(1-223)-p-7Y-ALK(1059-1620) fusion
  EML4(1-223)-p-7Y-ALK(1059-1620) fusion: with Insertion of residues 1059 to 1620 at 224 from UniProt:Q9UM73 ALK, O4'-phospho-L-tyrosine at 1278, O4'-phospho-L-tyrosine at 1282, O4'-phospho-L-tyrosine at 1283, O4'-phospho-L-tyrosine at 1096, O4'-phospho-L-tyrosine at 1359, O4'-phospho-L-tyrosine at 1507, O4'-phospho-L-tyrosine at 1604
  EML4(1-223)insKMSTREKNSQV -p-7Y ALK(1059-1620) fusion dimer = complex of 2 EML4(1-223)insKMSTREKNSQV-p-7Y-ALK(1059-1620) fusion
  EML4(1-223)insKMSTREKNSQV-p-7Y-ALK(1059-1620) fusion: with Insertion of residues 1059 to 1620 at 224 from UniProt:Q9UM73 ALK, Replacement of residues 223 to 223 by EKMSTREKNSQV, O4'-phospho-L-tyrosine at 1278, O4'-phospho-L-tyrosine at 1282, O4'-phospho-L-tyrosine at 1283, O4'-phospho-L-tyrosine at 1096, O4'-phospho-L-tyrosine at 1359, O4'-phospho-L-tyrosine at 1507, O4'-phospho-L-tyrosine at 1604
  NPM1(1-117)-p-7Y ALK(1058-1620) fusion dimer = complex of 2 NPM1(1-117)-p-7Y-ALK(1058-1620) fusion
  NPM1(1-117)-p-7Y-ALK(1058-1620) fusion: with Insertion of residues 1058 to 1620 at 118 from UniProt:Q9UM73 ALK, O4'-phospho-L-tyrosine at 1278, O4'-phospho-L-tyrosine at 1282, O4'-phospho-L-tyrosine at 1283, O4'-phospho-L-tyrosine at 1096, O4'-phospho-L-tyrosine at 1359, O4'-phospho-L-tyrosine at 1507, O4'-phospho-L-tyrosine at 1604
  TFG(1-138)-p-7Y ALK(1058-1620) fusion dimer = complex of 2 TFG(1-138)-p-7Y-ALK(1058-1620) fusion
  TFG(1-138)-p-7Y-ALK(1058-1620) fusion: with Insertion of residues 1058 to 1620 at 139 from UniProt:Q9UM73 ALK, O4'-phospho-L-tyrosine at 1096, O4'-phospho-L-tyrosine at 1278, O4'-phospho-L-tyrosine at 1282, O4'-phospho-L-tyrosine at 1283, O4'-phospho-L-tyrosine at 1359, O4'-phospho-L-tyrosine at 1507, O4'-phospho-L-tyrosine at 1604
  TFG(1-193)-p-7Y ALK(1058-1620) dimer = complex of 2 TFG(1-193)-p-7Y-ALK(1058-1620)
  TFG(1-193)-p-7Y-ALK(1058-1620): with Insertion of residues 1058 to 1620 at 194 from UniProt:Q9UM73 ALK, O4'-phospho-L-tyrosine at 1096, O4'-phospho-L-tyrosine at 1278, O4'-phospho-L-tyrosine at 1282, O4'-phospho-L-tyrosine at 1283, O4'-phospho-L-tyrosine at 1359, O4'-phospho-L-tyrosine at 1507, O4'-phospho-L-tyrosine at 1604
  TFG(1-240)-p-7Y ALK(1058-1620) fusion dimer = complex of 2 TFG(1-240)-p-7Y-ALK(1058-1620) fusion
  TFG(1-240)-p-7Y-ALK(1058-1620) fusion: with Insertion of residues 1058 to 1620 at 241 from UniProt:Q9UM73 ALK, O4'-phospho-L-tyrosine at 1096, O4'-phospho-L-tyrosine at 1278, O4'-phospho-L-tyrosine at 1282, O4'-phospho-L-tyrosine at 1283, O4'-phospho-L-tyrosine at 1359, O4'-phospho-L-tyrosine at 1507, O4'-phospho-L-tyrosine at 1604
  TPM3(2-258)-p-7Y ALK(1059-1620) fusion dimer = complex of 2 TPM3(2-258)insV-p-7Y-ALK(1059-1620) fusion
  TPM3(2-258)insV-p-7Y-ALK(1059-1620) fusion: with Insertion of residues 1059 to 1620 at 259 from UniProt:Q9UM73 ALK, Replacement of residues 258 to 258 by EV, O4'-phospho-L-tyrosine at 1278, O4'-phospho-L-tyrosine at 1282, O4'-phospho-L-tyrosine at 1283, O4'-phospho-L-tyrosine at 1096, O4'-phospho-L-tyrosine at 1359, O4'-phospho-L-tyrosine at 1507, O4'-phospho-L-tyrosine at 1604
  TPM4(2-221)-p-7Y ALK(1059-1620) fusion dimer = complex of 2 TPM4(2-222)insV-p-7Y-ALK(1059-1620) fusion
  TPM4(2-222)insV-p-7Y-ALK(1059-1620) fusion: with Insertion of residues 1059 to 1620 at 223 from UniProt:Q9UM73 ALK, Replacement of residues 222 to 222 by EV, O4'-phospho-L-tyrosine at 1278, O4'-phospho-L-tyrosine at 1282, O4'-phospho-L-tyrosine at 1283, O4'-phospho-L-tyrosine at 1096, O4'-phospho-L-tyrosine at 1359, O4'-phospho-L-tyrosine at 1507, O4'-phospho-L-tyrosine at 1604
  CLTC(2-1634)-p-7Y ALK(1059-1620) fusion dimer = complex of 2 CLTC(2-1634)insV-p-7Y-ALK(1059-1620) fusion
  CLTC(2-1634)insV-p-7Y-ALK(1059-1620) fusion: with Insertion of residues 1059 to 1620 at 1635 from UniProt:Q9UM73 ALK, Replacement of residues 1634 to 1634 by YV, O4'-phospho-L-tyrosine at 1096, O4'-phospho-L-tyrosine at 1278, O4'-phospho-L-tyrosine at 1282, O4'-phospho-L-tyrosine at 1283, O4'-phospho-L-tyrosine at 1359, O4'-phospho-L-tyrosine at 1507, O4'-phospho-L-tyrosine at 1604
  ATIC(1-230)-p-7Y ALK(1059-1620) fusion dimer = complex of 2 ATIC(1-230)-p-7Y-ALK(1059-1620) fusion
  ATIC(1-230)-p-7Y-ALK(1059-1620) fusion: with Insertion of residues 1059 to 1620 at 231 from UniProt:Q9UM73 ALK, O4'-phospho-L-tyrosine at 1096, O4'-phospho-L-tyrosine at 1278, O4'-phospho-L-tyrosine at 1282, O4'-phospho-L-tyrosine at 1283, O4'-phospho-L-tyrosine at 1359, O4'-phospho-L-tyrosine at 1507, O4'-phospho-L-tyrosine at 1604
  KIF5B(2-575)-p-7Y ALK(1063-1620) fusion dimer = complex of 2 KIF5B(2-575)-p-7Y-ALK(1063-1620) fusion
  KIF5B(2-575)-p-7Y-ALK(1063-1620) fusion: with Insertion of residues 1063 to 1620 at 576 from UniProt:Q9UM73 ALK, O4'-phospho-L-tyrosine at 1096, O4'-phospho-L-tyrosine at 1278, O4'-phospho-L-tyrosine at 1282, O4'-phospho-L-tyrosine at 1283, O4'-phospho-L-tyrosine at 1359, O4'-phospho-L-tyrosine at 1507, O4'-phospho-L-tyrosine at 1604
  STRN(1-137)-p-7Y ALK(1058-1620) fusion dimer = complex of 2 STRN(1-137)-p-7Y-ALK(1058-1620) fusion
  STRN(1-137)-p-7Y-ALK(1058-1620) fusion: with Insertion of residues 1058 to 1620 at 138 from UniProt:Q9UM73 ALK, O4'-phospho-L-tyrosine at 1096, O4'-phospho-L-tyrosine at 1278, O4'-phospho-L-tyrosine at 1282, O4'-phospho-L-tyrosine at 1283, O4'-phospho-L-tyrosine at 1359, O4'-phospho-L-tyrosine at 1507, O4'-phospho-L-tyrosine at 1604
  DCTN1(1-1065)-p-7Y ALK(1058-1620) fusion dimer = complex of 2 DCTN1(1-1065)-p-7Y-ALK(1058-1620) fusion
  DCTN1(1-1065)-p-7Y-ALK(1058-1620) fusion: with Insertion of residues 1058 to 1620 at 1066 from UniProt:Q9UM73 ALK, O4'-phospho-L-tyrosine at 1096, O4'-phospho-L-tyrosine at 1278, O4'-phospho-L-tyrosine at 1282, O4'-phospho-L-tyrosine at 1283, O4'-phospho-L-tyrosine at 1359, O4'-phospho-L-tyrosine at 1507, O4'-phospho-L-tyrosine at 1604
  MSN(2-448)-p-7Y ALK(1064-1620) fusion dimer = complex of 2 MSN(2-448)-p-7Y-ALK(1064-1620) fusion
  MSN(2-448)-p-7Y-ALK(1064-1620) fusion: with Insertion of residues 1064 to 1620 at 449 from UniProt:Q9UM73 ALK, O4'-phospho-L-tyrosine at 1096, O4'-phospho-L-tyrosine at 1278, O4'-phospho-L-tyrosine at 1282, O4'-phospho-L-tyrosine at 1283, O4'-phospho-L-tyrosine at 1359, O4'-phospho-L-tyrosine at 1507, O4'-phospho-L-tyrosine at 1604
  FN1(32-1201)-p-7Y ALK(1022-1620) fusion dimer = complex of 2 FN1(32-1201)-p-7Y-ALK(1022-1620) fusion
  FN1(32-1201)-p-7Y-ALK(1022-1620) fusion: with Insertion of residues 1022 to 1620 at 1202 from UniProt:Q9UM73 ALK, O4'-phospho-L-tyrosine at 1096, O4'-phospho-L-tyrosine at 1278, O4'-phospho-L-tyrosine at 1282, O4'-phospho-L-tyrosine at 1283, O4'-phospho-L-tyrosine at 1359, O4'-phospho-L-tyrosine at 1507, O4'-phospho-L-tyrosine at 1604
  EML4(1-569)-p-7Y ALK(1078-1620) fusion dimer = complex of 2 EML4(1-569)-p-7Y-ALK(1078-1620) fusion
  EML4(1-569)-p-7Y-ALK(1078-1620) fusion: with Insertion of residues 1078 to 1620 at 570 from UniProt:Q9UM73 ALK, O4'-phospho-L-tyrosine at 1096, O4'-phospho-L-tyrosine at 1278, O4'-phospho-L-tyrosine at 1282, O4'-phospho-L-tyrosine at 1283, O4'-phospho-L-tyrosine at 1359, O4'-phospho-L-tyrosine at 1507, O4'-phospho-L-tyrosine at 1604
  EML4(1-780)-p-7Y ALK(1058-1620) fusion dimer = complex of 2 EML4(1-780)-p-7Y-ALK(1058-1620) fusion
  EML4(1-780)-p-7Y-ALK(1058-1620) fusion: with Insertion of residues 1058 to 1620 at 781 from UniProt:Q9UM73 ALK, O4'-phospho-L-tyrosine at 1096, O4'-phospho-L-tyrosine at 1278, O4'-phospho-L-tyrosine at 1282, O4'-phospho-L-tyrosine at 1283, O4'-phospho-L-tyrosine at 1359, O4'-phospho-L-tyrosine at 1507, O4'-phospho-L-tyrosine at 1604
  WDCP(1-680)-p-7Y ALK(1061-1620) fusion dimer = complex of 2 WDCP(1-680)-p-7Y-ALK(1061-1620) fusion
  WDCP(1-680)-p-7Y-ALK(1061-1620) fusion: with Insertion of residues 1061 to 1620 at 681 from UniProt:Q9UM73 ALK, O4'-phospho-L-tyrosine at 1278, O4'-phospho-L-tyrosine at 1282, O4'-phospho-L-tyrosine at 1283, O4'-phospho-L-tyrosine at 1096, O4'-phospho-L-tyrosine at 1359, O4'-phospho-L-tyrosine at 1507, O4'-phospho-L-tyrosine at 1604
  CLTC(2-1634)-p-7Y ALK(1058-1620) fusion dimer = complex of 2 CLTC(2-1634)insDGVSSVTQAGVQWRDLGSLQPSRARLPGHVAADHPPA-p-7Y-ALK(1058-1620) fusion
  CLTC(2-1634)insDGVSSVTQAGVQWRDLGSLQPSRARLPGHVAADHPPA-p-7Y-ALK(1058-1620) fusion: with Insertion of residues 1058 to 1620 at 1635 from UniProt:Q9UM73 ALK, Replacement of residues 1634 to 1634 by YDGVSSVTQAGVQWRDLGSLQPSRARLPGHVAADHPPA, O4'-phospho-L-tyrosine at 1278, O4'-phospho-L-tyrosine at 1282, O4'-phospho-L-tyrosine at 1283, O4'-phospho-L-tyrosine at 1096, O4'-phospho-L-tyrosine at 1359, O4'-phospho-L-tyrosine at 1507, O4'-phospho-L-tyrosine at 1604
  ATIC(1-229)-p-7Y ALK(1058-1620) fusion dimer = complex of 2 ATIC(1-229)-p-7Y-ALK(1058-1620) fusion
  ATIC(1-229)-p-7Y-ALK(1058-1620) fusion: with Insertion of residues 1058 to 1620 at 230 from UniProt:Q9UM73 ALK, O4'-phospho-L-tyrosine at 1278, O4'-phospho-L-tyrosine at 1282, O4'-phospho-L-tyrosine at 1283, O4'-phospho-L-tyrosine at 1096, O4'-phospho-L-tyrosine at 1359, O4'-phospho-L-tyrosine at 1507, O4'-phospho-L-tyrosine at 1604
  EEF1G(1-343)-6Y ALK(1106-1620) fusion dimer = complex of 2 EEF1G(1-343)-p-6Y-ALK(1106-1620) fusion
  EEF1G(1-343)-p-6Y-ALK(1106-1620) fusion: with Insertion of residues 1106 to 1620 at 344 from UniProt:Q9UM73 ALK, O4'-phospho-L-tyrosine at 1278, O4'-phospho-L-tyrosine at 1282, O4'-phospho-L-tyrosine at 1283, O4'-phospho-L-tyrosine at 1359, O4'-phospho-L-tyrosine at 1507, O4'-phospho-L-tyrosine at 1604
  KLC1(1-420)-p-7Y ALK(1058-1620) fusion dimer = complex of 2 KLC1(1-420)-p-7Y-ALK(1058-1620) fusion
  KLC1(1-420)-p-7Y-ALK(1058-1620) fusion: with Insertion of residues 1058 to 1620 at 421 from UniProt:Q9UM73 ALK, O4'-phospho-L-tyrosine at 1096, O4'-phospho-L-tyrosine at 1278, O4'-phospho-L-tyrosine at 1282, O4'-phospho-L-tyrosine at 1283, O4'-phospho-L-tyrosine at 1359, O4'-phospho-L-tyrosine at 1507, O4'-phospho-L-tyrosine at 1604
  HIP1(1-1019)-p-7Y ALK(1058-1620) dimer = complex of 2 HIP1(1-1019)-p-7Y-ALK(1058-1620)
  HIP1(1-1019)-p-7Y-ALK(1058-1620): with Insertion of residues 1058 to 1620 at 1020 from UniProt:Q9UM73 ALK, O4'-phospho-L-tyrosine at 1096, O4'-phospho-L-tyrosine at 1278, O4'-phospho-L-tyrosine at 1282, O4'-phospho-L-tyrosine at 1283, O4'-phospho-L-tyrosine at 1359, O4'-phospho-L-tyrosine at 1507, O4'-phospho-L-tyrosine at 1604
  HIP1(1-719)InsL-p-7Y ALK(1059-1620) fusion dimer = complex of 2 HIP1(1-719)insL-p-7Y-ALK(1059-1620) fusion
  HIP1(1-719)insL-p-7Y-ALK(1059-1620) fusion: with Insertion of residues 1059 to 1620 at 720 from UniProt:Q9UM73 ALK, Replacement of residues 719 to 719 by DL, O4'-phospho-L-tyrosine at 1096, O4'-phospho-L-tyrosine at 1278, O4'-phospho-L-tyrosine at 1282, O4'-phospho-L-tyrosine at 1283, O4'-phospho-L-tyrosine at 1359, O4'-phospho-L-tyrosine at 1507, O4'-phospho-L-tyrosine at 1604
  HIP1(1-963)-p-7Y ALK(1058-1620) fusion dimer = complex of 2 HIP1(1-963)-p-7Y-ALK(1058-1620) fusion
  HIP1(1-963)-p-7Y-ALK(1058-1620) fusion: with Insertion of residues 1058 to 1620 at 964 from UniProt:Q9UM73 ALK, O4'-phospho-L-tyrosine at 1096, O4'-phospho-L-tyrosine at 1278, O4'-phospho-L-tyrosine at 1282, O4'-phospho-L-tyrosine at 1283, O4'-phospho-L-tyrosine at 1359, O4'-phospho-L-tyrosine at 1507, O4'-phospho-L-tyrosine at 1604
  TPR(2-629)-p-7Y ALK(1058-1620) fusion dimer = complex of 2 TPR(2-629)-p-7Y-ALK(1058-1620) fusion
  TPR(2-629)-p-7Y-ALK(1058-1620) fusion: with Insertion of residues 1058 to 1620 at 630 from UniProt:Q9UM73 ALK, O4'-phospho-L-tyrosine at 1096, O4'-phospho-L-tyrosine at 1278, O4'-phospho-L-tyrosine at 1282, O4'-phospho-L-tyrosine at 1283, O4'-phospho-L-tyrosine at 1359, O4'-phospho-L-tyrosine at 1507, O4'-phospho-L-tyrosine at 1604
  DCTN1(1-1177)-p-7Y ALK(1058-1620) fusion dimer = complex of 2 DCTN1(1-1177)-p-7Y-ALK(1058-1620) fusion
  DCTN1(1-1177)-p-7Y-ALK(1058-1620) fusion: with Insertion of residues 1058 to 1620 at 1178 from UniProt:Q9UM73 ALK, O4'-phospho-L-tyrosine at 1096, O4'-phospho-L-tyrosine at 1278, O4'-phospho-L-tyrosine at 1282, O4'-phospho-L-tyrosine at 1283, O4'-phospho-L-tyrosine at 1359, O4'-phospho-L-tyrosine at 1507, O4'-phospho-L-tyrosine at 1604
  DCTN1(1-599)-p-7Y ALK(1058-1620) fusion dimer = complex of 2 DCTN1(1-599)-p-7Y-ALK(1058-1620) fusion
  DCTN1(1-599)-p-7Y-ALK(1058-1620) fusion: with Insertion of residues 1058 to 1620 at 600 from UniProt:Q9UM73 ALK, O4'-phospho-L-tyrosine at 1096, O4'-phospho-L-tyrosine at 1278, O4'-phospho-L-tyrosine at 1282, O4'-phospho-L-tyrosine at 1283, O4'-phospho-L-tyrosine at 1359, O4'-phospho-L-tyrosine at 1507, O4'-phospho-L-tyrosine at 1604
  SQSTM1(2-251)-p-7Y ALK(1058-1620) fusion dimer = complex of 2 SQSTM1(2-251)-p-7Y-ALK(1058-1620) fusion
  SQSTM1(2-251)-p-7Y-ALK(1058-1620) fusion: with Insertion of residues 1058 to 1620 at 252 from UniProt:Q9UM73 ALK, O4'-phospho-L-tyrosine at 1096, O4'-phospho-L-tyrosine at 1278, O4'-phospho-L-tyrosine at 1282, O4'-phospho-L-tyrosine at 1283, O4'-phospho-L-tyrosine at 1359, O4'-phospho-L-tyrosine at 1507, O4'-phospho-L-tyrosine at 1604
  PPFIBP1(1-232)-p-7Y ALK(1058-1620) fusion dimer = complex of 2 PPFIBP1(1-232)-p-7Y-ALK(1058-1620) fusion
  PPFIBP1(1-232)-p-7Y-ALK(1058-1620) fusion: with Insertion of residues 1058 to 1620 at 233 from UniProt:Q9UM73 ALK, O4'-phospho-L-tyrosine at 1096, O4'-phospho-L-tyrosine at 1278, O4'-phospho-L-tyrosine at 1282, O4'-phospho-L-tyrosine at 1283, O4'-phospho-L-tyrosine at 1359, O4'-phospho-L-tyrosine at 1507, O4'-phospho-L-tyrosine at 1604
  PPFIBP1(1-349)InsK-p-7Y ALK(1058-1620) fusion dimer = complex of 2 PPFIBP1(1-349)insK-p-7Y-ALK(1058-1620) fusion
  PPFIBP1(1-349)insK-p-7Y-ALK(1058-1620) fusion: with Insertion of residues 1058 to 1620 at 350 from UniProt:Q9UM73 ALK, Replacement of residues 349 to 349 by KK, O4'-phospho-L-tyrosine at 1096, O4'-phospho-L-tyrosine at 1278, O4'-phospho-L-tyrosine at 1282, O4'-phospho-L-tyrosine at 1283, O4'-phospho-L-tyrosine at 1359, O4'-phospho-L-tyrosine at 1507, O4'-phospho-L-tyrosine at 1604
  CARS1(2-606)-p-7Y ALK(1058-1620) fusion dimer = complex of 2 CARS1(2-606)-p-7Y-ALK(1058-1620) fusion
  CARS1(2-606)-p-7Y-ALK(1058-1620) fusion: with Insertion of residues 1058 to 1620 at 607 from UniProt:Q9UM73 ALK, O4'-phospho-L-tyrosine at 1096, O4'-phospho-L-tyrosine at 1278, O4'-phospho-L-tyrosine at 1282, O4'-phospho-L-tyrosine at 1283, O4'-phospho-L-tyrosine at 1359, O4'-phospho-L-tyrosine at 1507, O4'-phospho-L-tyrosine at 1604
  SEC31A(1-989)-p-7Y ALK(1058-1620) fusion dimer = complex of 2 SEC31A(1-989)-p-7Y-ALK(1058-1620) fusion
  SEC31A(1-989)-p-7Y-ALK(1058-1620) fusion: with Insertion of residues 1058 to 1620 at 990 from UniProt:Q9UM73 ALK, O4'-phospho-L-tyrosine at 1096, O4'-phospho-L-tyrosine at 1278, O4'-phospho-L-tyrosine at 1282, O4'-phospho-L-tyrosine at 1283, O4'-phospho-L-tyrosine at 1359, O4'-phospho-L-tyrosine at 1507, O4'-phospho-L-tyrosine at 1604
  VCL(1-811)-p-7Y ALK(1058-1620) fusion dimer = complex of 2 VCL(1-811)-p-7Y-ALK(1058-1620) fusion
  VCL(1-811)-p-7Y-ALK(1058-1620) fusion: with Insertion of residues 1058 to 1620 at 812 from UniProt:Q9UM73 ALK, O4'-phospho-L-tyrosine at 1096, O4'-phospho-L-tyrosine at 1278, O4'-phospho-L-tyrosine at 1282, O4'-phospho-L-tyrosine at 1283, O4'-phospho-L-tyrosine at 1359, O4'-phospho-L-tyrosine at 1507, O4'-phospho-L-tyrosine at 1604
  BIRC6(1-958)-p-7Y ALK(1058-1620) fusion dimer = complex of 2 BIRC6(1-958)-p-7Y-ALK(1058-1620) fusion
  BIRC6(1-958)-p-7Y-ALK(1058-1620) fusion: with Insertion of residues 1058 to 1620 at 959 from UniProt:Q9UM73 ALK, O4'-phospho-L-tyrosine at 1096, O4'-phospho-L-tyrosine at 1278, O4'-phospho-L-tyrosine at 1282, O4'-phospho-L-tyrosine at 1283, O4'-phospho-L-tyrosine at 1359, O4'-phospho-L-tyrosine at 1507, O4'-phospho-L-tyrosine at 1604
  EIF2AK3(30-144)-p-7Y ALK(1058-1620) fusion dimer = complex of 2 EIF2AK3(30-144)-p-7Y-ALK(1058-1620) fusion
  EIF2AK3(30-144)-p-7Y-ALK(1058-1620) fusion: with Insertion of residues 1058 to 1620 at 145 from UniProt:Q9UM73 ALK, O4'-phospho-L-tyrosine at 1096, O4'-phospho-L-tyrosine at 1278, O4'-phospho-L-tyrosine at 1282, O4'-phospho-L-tyrosine at 1283, O4'-phospho-L-tyrosine at 1359, O4'-phospho-L-tyrosine at 1507, O4'-phospho-L-tyrosine at 1604
  PPM1B(2-282)-p-7Y ALK(1058-1620) fusion dimer = complex of 2 PPM1B(2-282)-p-7Y-ALK(1058-1620) fusion
  PPM1B(2-282)-p-7Y-ALK(1058-1620) fusion: with Insertion of residues 1058 to 1620 at 283 from UniProt:Q9UM73 ALK, O4'-phospho-L-tyrosine at 1096, O4'-phospho-L-tyrosine at 1278, O4'-phospho-L-tyrosine at 1282, O4'-phospho-L-tyrosine at 1283, O4'-phospho-L-tyrosine at 1359, O4'-phospho-L-tyrosine at 1507, O4'-phospho-L-tyrosine at 1604
  PRKAR1A(1-183)-p-7Y ALK(1058-1620) fusion dimer = complex of 2 PRKAR1A(1-183)-p-7Y-ALK(1058-1620) fusion
  PRKAR1A(1-183)-p-7Y-ALK(1058-1620) fusion: with Insertion of residues 1058 to 1620 at 184 from UniProt:Q9UM73 ALK, O4'-phospho-L-tyrosine at 1096, O4'-phospho-L-tyrosine at 1278, O4'-phospho-L-tyrosine at 1282, O4'-phospho-L-tyrosine at 1283, O4'-phospho-L-tyrosine at 1359, O4'-phospho-L-tyrosine at 1507, O4'-phospho-L-tyrosine at 1604
  GCC2(1-1204)-p-7Y ALK(1059-1620) fusion dimer = complex of 2 GCC2(1-1204)-p-7Y-ALK(1059-1620) fusion
  GCC2(1-1204)-p-7Y-ALK(1059-1620) fusion: with Insertion of residues 1059 to 1620 at 1205 from UniProt:Q9UM73 ALK, O4'-phospho-L-tyrosine at 1096, O4'-phospho-L-tyrosine at 1278, O4'-phospho-L-tyrosine at 1282, O4'-phospho-L-tyrosine at 1283, O4'-phospho-L-tyrosine at 1359, O4'-phospho-L-tyrosine at 1507, O4'-phospho-L-tyrosine at 1604
  LMO7(1-1073)-p-7Y ALK(1058-1620) fusion dimer = complex of 2 LMO7(1-1073)-p-7Y-ALK(1058-1620) fusion
  LMO7(1-1073)-p-7Y-ALK(1058-1620) fusion: with Insertion of residues 1058 to 1620 at 1074 from UniProt:Q9UM73 ALK, O4'-phospho-L-tyrosine at 1096, O4'-phospho-L-tyrosine at 1278, O4'-phospho-L-tyrosine at 1282, O4'-phospho-L-tyrosine at 1283, O4'-phospho-L-tyrosine at 1359, O4'-phospho-L-tyrosine at 1507, O4'-phospho-L-tyrosine at 1604
  RANBP2(1-867)-p-7Y ALK(1058-1620) fusion dimer = complex of 2 RANBP2(1-867)-p-7Y-ALK(1058-1620) fusion
  RANBP2(1-867)-p-7Y-ALK(1058-1620) fusion: with Insertion of residues 1058 to 1620 at 868 from UniProt:Q9UM73 ALK, O4'-phospho-L-tyrosine at 1096, O4'-phospho-L-tyrosine at 1278, O4'-phospho-L-tyrosine at 1282, O4'-phospho-L-tyrosine at 1283, O4'-phospho-L-tyrosine at 1359, O4'-phospho-L-tyrosine at 1507, O4'-phospho-L-tyrosine at 1604
  RRBP1(1-1264)-p-6Y ALK(1106-1620) fusion dimer = complex of 2 RRBP1(1-1253)insTPERALSSGLH-p-6Y-ALK(1106-1620) fusion
  RRBP1(1-1253)insTPERALSSGLH-p-6Y-ALK(1106-1620) fusion: with Replacement of residues 1253 to 1253 by LTPERALSSGLH, Insertion of residues 1106 to 1620 at 1254 from UniProt:Q9UM73 ALK, O4'-phospho-L-tyrosine at 1278, O4'-phospho-L-tyrosine at 1282, O4'-phospho-L-tyrosine at 1283, O4'-phospho-L-tyrosine at 1359, O4'-phospho-L-tyrosine at 1507, O4'-phospho-L-tyrosine at 1604
  BCL11A(1-219)InsDHPPA-p-7Y ALK(1058-1620) fusion dimer = complex of 2 BCL11A(1-219)insDHPPA-p-7Y-ALK(1058-1620) fusion
  BCL11A(1-219)insDHPPA-p-7Y-ALK(1058-1620) fusion: with Insertion of residues 1058 to 1620 at 220 from UniProt:Q9UM73 ALK, Replacement of residues 219 to 219 by ADHPPA, O4'-phospho-L-tyrosine at 1096, O4'-phospho-L-tyrosine at 1278, O4'-phospho-L-tyrosine at 1282, O4'-phospho-L-tyrosine at 1283, O4'-phospho-L-tyrosine at 1359, O4'-phospho-L-tyrosine at 1507, O4'-phospho-L-tyrosine at 1604
  NPM1(1-117)-p-7Y ALK(1068-1620) fusion dimer = complex of 2 NPM1(1-117)-p-7Y-ALK(1068-1620) fusion
  NPM1(1-117)-p-7Y-ALK(1068-1620) fusion: with Insertion of residues 1068 to 1620 at 118 from UniProt:Q9UM73 ALK, O4'-phospho-L-tyrosine at 1096, O4'-phospho-L-tyrosine at 1278, O4'-phospho-L-tyrosine at 1282, O4'-phospho-L-tyrosine at 1283, O4'-phospho-L-tyrosine at 1359, O4'-phospho-L-tyrosine at 1507, O4'-phospho-L-tyrosine at 1604
PMID: 29455642, 23201355, 27573755
Leads to: step 19, step 16, step 13, step 3, step 10, step 7, step 5
Leads on, in another pathway, to: NPM1-ALK translocates to the nucleus (in Nuclear events stimulated by ALK signaling in cancer)

(3) ALK fusions bind FRS
IRS- and FRS-binding ALK fusion proteins [cytosol] + FRS2,3 [plasma membrane] -> ALK fusions:FRS [cytosol]
NPM-ALK binds to FRS2 and FRS3 as assessed by co-immunoprecipitation from HEK293 cells. FRS proteins bind through three distinct sites, two of which (Y156 and Y567) are dependent on ALK tyrosine phosphorylation, while the third site encompassing residues 631-649 is phosphorylation independent. All three sites contribute to NPM-ALK-mediated transformation (Chikamori et al, 2007; Koshiba et al, 2010). FRS adaptor proteins may contribute to transformation by activating the MAP kinase or PI3K pathways but this has not been directly demonstrated in the case of ALK or ALK fusion signaling (reviewed in Palmer et al, 2009; Gotoh, 2008, Sato and Gotoh, 2009).
Where:
  IRS- and FRS-binding ALK fusion proteins = any of NPM1(1-117)-p-7Y ALK(1058-1620) fusion dimer, NPM1(1-117)-p-7Y ALK(1068-1620) fusion dimer
  FRS2,3 = any of FRS3, FRS2
  ALK fusions:FRS = complex of IRS- and FRS-binding ALK fusion proteins, FRS2,3
PMID: 18452557, 19456272, 20454865, 19459784, 17086210
Leads to: step 4

(4) ALK fusions phosphorylate FRS
ALK fusions:FRS + 6 ATP -> 6 ADP + ALK fusions:p-6Y FRS
Location: cytosol
Enzyme or catalyst: ALK fusions:FRS, protein tyrosine kinase activity (active unit: PI3K-binding ALK mutants) (EC 2.7.10.2)
FRS proteins are phosphorylated downstream of ALK fusions in a manner that depends on ALK kinase activity (Chikamori et al, 2007). FRS binding and activation contributes to the transformation activity of NPM-ALK, possibly by stimulating MAP kinase or PI3K signaling, consistent with established roles in other pathways (reviewed in Palmer et al, 2009; Gotoh, 2008; Sato and Gotoh, 2010).
Where:
  ALK fusions:p-6Y FRS = complex of IRS- and FRS-binding ALK fusion proteins, Phospho-FRS2
  Phospho-FRS2 = any of p-6Y-FRS2(1-508), p-5Y-FRS3
  p-6Y-FRS2(1-508): with O4'-phospho-L-tyrosine at 436, O4'-phospho-L-tyrosine at 196, O4'-phospho-L-tyrosine at 306, O4'-phospho-L-tyrosine at 349, O4'-phospho-L-tyrosine at 392, O4'-phospho-L-tyrosine at 471
  p-5Y-FRS3: with O4'-phospho-L-tyrosine at 192, O4'-phospho-L-tyrosine at 287, O4'-phospho-L-tyrosine at 322, O4'-phospho-L-tyrosine at 417, O4'-phospho-L-tyrosine at 455
PMID: 18452557, 19456272, 19459784, 17086210

(5) ALK fusion proteins bind IRS
IRS- and FRS-binding ALK fusion proteins + IRS1(1-1242) -> IRS:ALK fusion proteins
Location: cytosol
IRS1 binds the NPM-ALK fusion protein through tyrosine residue 167. Mutation of this residue abrogates IRS1 binding, but the NPM-ALK Y167 mutant is still able to support the transforming activity of the fusion protein (Fujimoto et al, 1996).
Where:
  IRS:ALK fusion proteins = complex of IRS- and FRS-binding ALK fusion proteins, IRS1(1-1242)
PMID: 8633037
Leads to: step 6

(6) ALK fusions phosphorylate IRS1
IRS:ALK fusion proteins + ATP -> ADP + p-Y IRS1:ALK fusion proteins
Location: cytosol
Enzyme or catalyst: IRS:ALK fusion proteins, protein tyrosine kinase activity (active unit: PI3K-binding ALK mutants) (EC 2.7.10.2)
IRS1 is phosphorylated downstream of NPM-ALK fusions (Fujimoto et al, 1996). ALK-dependent IRS phosphorylation activates the MAP kinase signaling pathway and promotes cellular proliferation, but direct binding of a RAS GEF such as GRB2:SOS1 has not been shown (reviewed in Chiarle et al, 2008; Roskoski, 2013).
Where:
  p-Y IRS1:ALK fusion proteins = complex of IRS- and FRS-binding ALK fusion proteins, p-Y-IRS1
  p-Y-IRS1: with O4'-phospho-L-tyrosine
PMID: 29455642, 18097461, 8633037, 23201355